Reaction: a proteinogenic amino acid (MNXM1075) + L-aspartate (MNXM1364497) = a dipetide with an N-terminal L-aspartate (MNXM17313) + H2O (WATER)
Not balanced or not checked.

The same reaction in each source database:
- MetaCyc: a dipetide with an N-terminal L-aspartate + H2O => L-aspartate + a proteinogenic amino acid
- ModelSEED: H2O + Dipeptides-With-Asp-At-N-Terminal = L-Aspartate + Amino-Acids-20

Names: dipeptidase E; 3.4.13.21-RXN.c; PepE gene product (Salmonella typhimurium); aspartyl dipeptidase; peptidase E
EC numbers: 3.4.13.21 (dipeptidase E)
Source identifiers: MetaCyc 3.4.13.21-RXN, ModelSEED rxn18048
MetaNetX MNXR115441
